# Nr1h4-Smarca4 complex
Organism: Mus musculus
Source: CORUM 5.0

Subunits:
- Nr1h4
- Smarca4